Reaction: Phenylacetic acid <=> 3-Hydroxyphenylacetate
KEGG reaction R06791

Equation:
Phenylacetic acid <=> 3-Hydroxyphenylacetate

Compounds:
- 3-Hydroxyphenylacetate (C05593, C8H8O3)
- Phenylacetic acid (C07086, C8H8O2)

Substrate-product pairs:
- 3-Hydroxyphenylacetate / Phenylacetic acid (RC00490)

Pathways:
- Phenylalanine metabolism (map00360)

Comment:
- unclear reaction
